Simvastatin (part 2 of 2)
Mus musculus, Comparative Toxicogenomics Database, MeSH D019821

- Mevalonic Acid inhibits the reaction [Simvastatin results in decreased expression of IRF4 protein] (PMID 33034787)
- Simvastatin results in decreased expression of [ITGAM protein binds to ITGB2 protein] (PMID 21330348)
- Simvastatin promotes the reaction [lipopolysaccharide, E coli O55-B5 results in increased phosphorylation of JUN protein] (PMID 15187114)
- geranylgeranyl pyrophosphate inhibits the reaction [Simvastatin results in decreased expression of LEP mRNA] (PMID 19254925)
- geranylgeranyl pyrophosphate inhibits the reaction [Simvastatin results in decreased secretion of LEP protein] (PMID 19254925)
- GGTI 298 inhibits the reaction [Simvastatin results in decreased expression of LEP mRNA] (PMID 19254925)
- GGTI 298 inhibits the reaction [Simvastatin results in decreased secretion of LEP protein] (PMID 19254925)
- Mevalonic Acid inhibits the reaction [Simvastatin results in decreased expression of LEP mRNA] (PMID 19254925)
- Mevalonic Acid inhibits the reaction [Simvastatin results in decreased secretion of LEP protein] (PMID 19254925)
- N-(2-(4-bromocinnamylamino)ethyl)-5-isoquinolinesulfonamide inhibits the reaction [Simvastatin results in decreased expression of LEP mRNA] (PMID 19254925)
- farnesyl pyrophosphate inhibits the reaction [Simvastatin inhibits the reaction [TNF results in increased phosphorylation of MAPK1 protein]] (PMID 18310456)
- Simvastatin inhibits the reaction [TNF results in increased phosphorylation of MAPK1 protein] (PMID 18310456)
- Simvastatin results in increased phosphorylation of and results in increased activity of MAPK1 protein (PMID 17928392, 20417880)
- Simvastatin results in increased phosphorylation of and results in increased activity of MAPK14 protein (PMID 17928392)
- farnesyl pyrophosphate inhibits the reaction [Simvastatin inhibits the reaction [TNF results in increased phosphorylation of MAPK3 protein]] (PMID 18310456)
- Simvastatin inhibits the reaction [TNF results in increased phosphorylation of MAPK3 protein] (PMID 18310456)
- Simvastatin results in increased phosphorylation of and results in increased activity of MAPK3 protein (PMID 17928392, 20417880)
- farnesyl pyrophosphate inhibits the reaction [Simvastatin inhibits the reaction [TNF results in increased phosphorylation of MAPK8 protein]] (PMID 18310456)
- Simvastatin inhibits the reaction [TNF results in increased phosphorylation of MAPK8 protein] (PMID 18310456)
- Simvastatin inhibits the reaction [[Dietary Fats co-treated with Cholesterol, Dietary] results in increased expression of MMP9 mRNA] (PMID 20835264)
- Simvastatin inhibits the reaction [[Dietary Fats co-treated with Cholesterol, Dietary] results in increased expression of MMP9 protein] (PMID 20835264)
- Simvastatin inhibits the reaction [Lipopolysaccharides results in increased activity of MPO protein] (PMID 15665042)
- 5-amino-7-(cyclohexylamino)-1-ethyl-6-fluoro-4-oxo-1,4-dihydroquinoline-3-carboxylic acid inhibits the reaction [Simvastatin results in increased expression of MSTN mRNA] (PMID 33034787)
- 5-amino-7-(cyclohexylamino)-1-ethyl-6-fluoro-4-oxo-1,4-dihydroquinoline-3-carboxylic acid inhibits the reaction [Simvastatin results in increased expression of MSTN protein] (PMID 33034787)
- geranylgeranyl pyrophosphate inhibits the reaction [Simvastatin results in increased expression of MSTN mRNA] (PMID 33034787)
- geranylgeranyl pyrophosphate inhibits the reaction [Simvastatin results in increased expression of MSTN protein] (PMID 33034787)
- Mevalonic Acid inhibits the reaction [Simvastatin results in increased expression of MSTN mRNA] (PMID 33034787)
- Mevalonic Acid inhibits the reaction [Simvastatin results in increased expression of MSTN protein] (PMID 33034787)
- Simvastatin results in increased expression of and results in increased secretion of MSTN protein (PMID 33034787)
- MTHFR affects the susceptibility to Simvastatin (PMID 18540024)
- MTHFR inhibits the reaction [Simvastatin results in increased expression of NOS2 mRNA] (PMID 18540024)
- MTHFR inhibits the reaction [Simvastatin results in increased expression of NOS2 protein] (PMID 18540024)
- Simvastatin inhibits the reaction [Lipopolysaccharides affects the localization of [RELA protein binds to NFKB1 protein]] (PMID 21925249)
- zinc protoporphyrin inhibits the reaction [Simvastatin inhibits the reaction [Lipopolysaccharides affects the localization of [RELA protein binds to NFKB1 protein]]] (PMID 21925249)
- Simvastatin inhibits the reaction [Lipopolysaccharides results in increased degradation of NFKBIA protein] (PMID 21925249)
- Simvastatin inhibits the reaction [TNF results in increased phosphorylation of and results in increased degradation of NFKBIA protein] (PMID 17178392)
- zinc protoporphyrin inhibits the reaction [Simvastatin inhibits the reaction [Lipopolysaccharides results in increased degradation of NFKBIA protein]] (PMID 21925249)
- Simvastatin inhibits the reaction [Oxygen deficiency results in increased expression of NLGN3 mRNA] (PMID 16373842)
- Homocysteine affects the reaction [Simvastatin results in increased expression of NOS2 protein] (PMID 18540024)
- Mevalonic Acid inhibits the reaction [Simvastatin promotes the reaction [[Lipopolysaccharides co-treated with TNF] results in increased expression of NOS2 mRNA]] (PMID 17729120)
- Simvastatin inhibits the reaction [Lipopolysaccharides results in increased expression of NOS2 protein] (PMID 21925249)
- Simvastatin promotes the reaction [Homocysteine results in increased expression of NOS2 mRNA] (PMID 18540024)
- Simvastatin promotes the reaction [[Lipopolysaccharides co-treated with TNF] results in increased expression of NOS2 mRNA] (PMID 17729120)
- zinc protoporphyrin inhibits the reaction [Simvastatin inhibits the reaction [Lipopolysaccharides results in increased expression of NOS2 protein]] (PMID 21925249)
- Simvastatin inhibits the reaction [Oxygen deficiency results in increased expression of NR1D1 mRNA] (PMID 16373842)
- Simvastatin inhibits the reaction [Oxygen deficiency results in increased expression of PDE4B mRNA] (PMID 16373842)
- Simvastatin inhibits the reaction [Oxygen deficiency results in increased expression of PDGFB mRNA] (PMID 16373842)
- Simvastatin inhibits the reaction [[Dietary Fats co-treated with Cholesterol, Dietary] results in decreased expression of PPARA mRNA] (PMID 20835264)
- Simvastatin inhibits the reaction [[Dietary Fats co-treated with Cholesterol, Dietary] results in decreased expression of PPARA protein] (PMID 20835264)
- Simvastatin promotes the reaction [Zymosan results in increased expression of PPARA] (PMID 21323892)
- Simvastatin inhibits the reaction [[Dietary Fats co-treated with Cholesterol, Dietary] results in decreased expression of PPARG mRNA] (PMID 20835264)
- Simvastatin inhibits the reaction [[Dietary Fats co-treated with Cholesterol, Dietary] results in decreased expression of PPARG protein] (PMID 20835264)
- Simvastatin results in decreased geranoylation of and results in decreased prenylation of RAP1A protein (PMID 22120639)
- Homocysteine inhibits the reaction [Simvastatin results in decreased expression of RELA protein] (PMID 18540024)
- Simvastatin inhibits the reaction [Lipopolysaccharides affects the localization of RELA protein modified form] (PMID 21925249)
- zinc protoporphyrin inhibits the reaction [Simvastatin inhibits the reaction [Lipopolysaccharides affects the localization of RELA protein modified form]] (PMID 21925249)
- farnesyl pyrophosphate inhibits the reaction [Simvastatin inhibits the reaction [TNF affects the localization of RHOA protein]] (PMID 18310456)
- geranylgeranyl pyrophosphate inhibits the reaction [Simvastatin inhibits the reaction [TNF affects the localization of RHOA protein]] (PMID 18310456)
- Simvastatin inhibits the reaction [TNF affects the localization of RHOA protein] (PMID 18310456)
- Simvastatin results in increased expression of and results in increased localization of S100A6 protein (PMID 14973129)
- geranylgeranyl pyrophosphate inhibits the reaction [Simvastatin results in decreased expression of STAT1 mRNA] (PMID 17507688)
- geranylgeranyl pyrophosphate inhibits the reaction [Simvastatin results in decreased expression of STAT1 protein] (PMID 17507688)
- Mevalonic Acid inhibits the reaction [Simvastatin results in decreased expression of STAT1 mRNA] (PMID 17507688)
- Mevalonic Acid inhibits the reaction [Simvastatin results in decreased expression of STAT1 protein] (PMID 17507688)
- [Lipopolysaccharides co-treated with Simvastatin] results in increased expression of TANK mRNA (PMID 15665042)
- Simvastatin inhibits the reaction [Bleomycin results in increased expression of TGFB1 mRNA] (PMID 19080365)
- Simvastatin inhibits the reaction [Bleomycin results in increased expression of TGFB1 protein] (PMID 19080365)
- Simvastatin inhibits the reaction [Oxygen deficiency results in increased expression of TGFBR2 mRNA] (PMID 16373842)
- geranylgeranyl pyrophosphate inhibits the reaction [Simvastatin promotes the reaction [[Lipopolysaccharides co-treated with TNF] results in increased abundance of Nitric Oxide]] (PMID 17729120)
- Guanidines inhibits the reaction [Simvastatin promotes the reaction [[Lipopolysaccharides co-treated with TNF] results in increased abundance of Nitric Oxide]] (PMID 17729120)
- Mevalonic Acid inhibits the reaction [Simvastatin promotes the reaction [[Lipopolysaccharides co-treated with TNF] results in increased abundance of Nitric Oxide]] (PMID 17729120)
- Simvastatin inhibits the reaction [Bleomycin results in increased expression of TNF protein] (PMID 19080365)
- Simvastatin inhibits the reaction [Lipopolysaccharides results in increased expression of TNF mRNA] (PMID 18504409)
- Simvastatin inhibits the reaction [Lipopolysaccharides results in increased expression of TNF protein] (PMID 18504409, 21925249)
- Simvastatin promotes the reaction [[Lipopolysaccharides co-treated with TNF] results in increased abundance of Nitric Oxide] (PMID 17729120)
- zinc protoporphyrin inhibits the reaction [Simvastatin inhibits the reaction [Lipopolysaccharides results in increased expression of TNF protein]] (PMID 21925249)

Effects on cell and tissue processes:
- Simvastatin inhibits the reaction [[Dexamethasone co-treated with 1-Methyl-3-isobutylxanthine co-treated with INS1] results in increased adipose tissue development], in 3T3-L1 Cells (PMID 10496339)
- [Lipopolysaccharides co-treated with Simvastatin] results in increased apoptotic DNA fragmentation, in Macrophages, Cell Line (PMID 16325779)
- 2-(4-morpholinyl)-8-phenyl-4H-1-benzopyran-4-one inhibits the reaction [Simvastatin results in increased apoptotic process], in Colon, Cell Line, Tumor (PMID 20883752)
- Acetylcysteine inhibits the reaction [Simvastatin results in increased apoptotic process], in Colon, Cell Line, Tumor (PMID 20883752)
- Buthionine Sulfoximine promotes the reaction [Simvastatin results in increased apoptotic process], in Colon, Cell Line, Tumor (PMID 20883752)
- CAT protein inhibits the reaction [Simvastatin results in increased apoptotic process], in Colon, Cell Line, Tumor (PMID 20883752)
- coenzyme Q10 inhibits the reaction [Simvastatin results in increased apoptotic process], in Colon, Cell Line, Tumor (PMID 20883752)
- farnesyl pyrophosphate inhibits the reaction [[Simvastatin co-treated with Lipopolysaccharides] results in increased apoptotic process], in Macrophages, Cell Line (PMID 16325779)
- farnesyl pyrophosphate inhibits the reaction [Simvastatin results in increased apoptotic process], in Colon, Cell Line, Tumor (PMID 20883752)
- geranylgeranyl pyrophosphate inhibits the reaction [[Simvastatin co-treated with Lipopolysaccharides] results in increased apoptotic process], in Macrophages, Cell Line (PMID 16325779)
- geranylgeranyl pyrophosphate inhibits the reaction [Simvastatin results in increased apoptotic process], in Colon, Cell Line, Tumor (PMID 20883752)
- Glutathione inhibits the reaction [Simvastatin results in increased apoptotic process], in Colon, Cell Line, Tumor (PMID 20883752)
- [Lipopolysaccharides co-treated with Simvastatin] results in increased apoptotic process, in Macrophages, Cell Line (PMID 16325779)
- Mevalonic Acid inhibits the reaction [[Simvastatin co-treated with Lipopolysaccharides] results in increased apoptotic process], in Macrophages, Cell Line (PMID 16325779)
- mevalonolactone inhibits the reaction [Simvastatin results in increased apoptotic process], in Colon, Cell Line, Tumor (PMID 20883752)
- Simvastatin promotes the reaction [[FAS protein co-treated with TNF protein] results in increased apoptotic process], in Liver, Endothelial Cells, Cells, Cultured (PMID 19932975)
- Simvastatin results in decreased apoptotic process, in Muscle Cells (PMID 20846454)
- Simvastatin results in increased apoptotic process, in Colon, Cell Line, Tumor (PMID 20883752)
- Simvastatin results in increased apoptotic process, in Neuroglia, Tumor Cells, Cultured (PMID 20044596)
- IGF1 protein inhibits the reaction [Simvastatin results in decreased ATP biosynthetic process], in Myoblasts, Cell Line (PMID 27734117)
- Simvastatin results in decreased ATP biosynthetic process, in Myoblasts, Cell Line (PMID 27734117)
- Simvastatin inhibits the reaction [Glucose results in increased calcium ion transmembrane transport via high voltage-gated calcium channel], in Insulin-Secreting Cells, Cells, Cultured (PMID 30859212)
- farnesyl pyrophosphate inhibits the reaction [Simvastatin results in increased cell death], in Cerebellum (PMID 18929563)
- geranylgeranyl pyrophosphate inhibits the reaction [[Simvastatin co-treated with FAS co-treated with TNF] results in increased cell death], in Liver, Endothelial Cells, Cells, Cultured (PMID 19932975)
- geranylgeranyl pyrophosphate inhibits the reaction [Simvastatin results in increased cell death], in Liver, Endothelial Cells, Cells, Cultured (PMID 19932975)
- IGF1 protein inhibits the reaction [Simvastatin results in increased cell death], in Myoblasts, Cell Line (PMID 27734117)
- Mevalonic Acid inhibits the reaction [[Simvastatin co-treated with FAS protein co-treated with TNF protein] results in increased cell death], in Liver, Endothelial Cells, Cells, Cultured (PMID 19932975)
- Mevalonic Acid inhibits the reaction [Simvastatin results in increased cell death], in Liver, Endothelial Cells, Cells, Cultured (PMID 19932975)
- Mevalonic Acid inhibits the reaction [Simvastatin results in increased cell death], in Cerebellum (PMID 18929563)
- NVP-AEW541 promotes the reaction [Simvastatin results in increased cell death], in Myoblasts, Cell Line (PMID 27734117)
- [Simvastatin co-treated with FAS co-treated with TNF] results in increased cell death, in Liver, Endothelial Cells, Cells, Cultured (PMID 19932975)
- Simvastatin promotes the reaction [FAS protein results in increased cell death], in Liver, Endothelial Cells, Cells, Cultured (PMID 19932975)
- Simvastatin promotes the reaction [NVP-AEW541 results in increased cell death], in Myoblasts, Cell Line (PMID 27734117)
- Simvastatin results in increased cell death, in Liver, Endothelial Cells, Cells, Cultured (PMID 19932975)
- Simvastatin results in increased cell death, in Purkinje Cells (PMID 18929563)
- Simvastatin results in increased cell death, in Oligodendroglia (PMID 18929563)
- Simvastatin results in increased cell death, in Myoblasts, Cell Line (PMID 27734117)
- IGF1 protein inhibits the reaction [Simvastatin results in increased cellular response to DNA damage stimulus], in Myoblasts, Cell Line (PMID 27734117)
- Simvastatin results in increased cellular response to DNA damage stimulus, in Myoblasts, Cell Line (PMID 27734117)
- Simvastatin results in increased creatine kinase activity, in Serum (PMID 33034787)
- Simvastatin inhibits the reaction [[Rotenone affects dopamine uptake] which results in decreased uptake of Dopamine], in Embryo, Mammalian, Mesencephalon, Cells, Cultured (PMID 30769001)
- Simvastatin inhibits the reaction [CXCL2 protein results in increased leukocyte chemotaxis], in Neutrophils, Cells, Cultured (PMID 21330348)
- Simvastatin results in decreased leukocyte chemotaxis, in Monocytes (PMID 15781755)
- Simvastatin results in decreased leukocyte chemotaxis, in Lung (PMID 21330348)
- Simvastatin results in decreased mitochondrial electron transport, cytochrome c to oxygen, in Insulin-Secreting Cells, Cells, Cultured, Mitochondria (PMID 30859212)
- Simvastatin inhibits the reaction [1-Methyl-4-phenylpyridinium results in increased negative regulation of cell population proliferation], in Substantia Nigra, Neurons, Cells, Cultured (PMID 30513525)
- Simvastatin inhibits the reaction [Rotenone results in decreased neuron projection extension], in Embryo, Mammalian, Mesencephalon, Cells, Cultured (PMID 30769001)
- Simvastatin results in decreased neutrophil extravasation, in Lung (PMID 21330348)
- Simvastatin affects regulation of mitochondrial depolarization, in Insulin-Secreting Cells, Cells, Cultured, Mitochondria (PMID 30859212)
- [Lipopolysaccharides co-treated with Simvastatin] results in decreased regulation of mitochondrial membrane potential, in Macrophages, Cell Line (PMID 16325779)
- Simvastatin affects regulation of mitochondrial membrane potential, in Insulin-Secreting Cells, Cells, Cultured, Mitochondria (PMID 30859212)
- 2-(4-morpholinyl)-8-phenyl-4H-1-benzopyran-4-one inhibits the reaction [Simvastatin results in increased response to oxidative stress], in Colon, Cell Line, Tumor (PMID 20883752)
- Acetylcysteine inhibits the reaction [Simvastatin results in increased response to oxidative stress], in Colon, Cell Line, Tumor (PMID 20883752)
- Buthionine Sulfoximine promotes the reaction [Simvastatin results in increased response to oxidative stress], in Colon, Cell Line, Tumor (PMID 20883752)
- CAT protein inhibits the reaction [Simvastatin results in increased response to oxidative stress], in Colon, Cell Line, Tumor (PMID 20883752)
- coenzyme Q10 inhibits the reaction [Simvastatin results in increased response to oxidative stress], in Colon, Cell Line, Tumor (PMID 20883752)
- farnesyl pyrophosphate inhibits the reaction [Simvastatin results in increased response to oxidative stress], in Colon, Cell Line, Tumor (PMID 20883752)
- geranylgeranyl pyrophosphate inhibits the reaction [Simvastatin results in increased response to oxidative stress], in Colon, Cell Line, Tumor (PMID 20883752)
- Glutathione inhibits the reaction [Simvastatin results in increased response to oxidative stress], in Colon, Cell Line, Tumor (PMID 20883752)
- mevalonolactone inhibits the reaction [Simvastatin results in increased response to oxidative stress], in Colon, Cell Line, Tumor (PMID 20883752)
- Simvastatin results in increased response to oxidative stress, in Colon, Cell Line, Tumor (PMID 20883752)
